Pathway figure: A schematic diagram of the JNK signaling pathway promoting tumor growth in ovarian cancer
Paper: The Jun N-terminal kinases signaling pathway plays a “seesaw” role in ovarian carcinoma: a molecular aspect. Yingyu Dou, et al. J Ovarian Res. 2019;12:99. PMC6802331, F2
Possible Homo sapiens genes, matched automatically to the figure's text: MAPK9, MAPK8, JUN, TP53, BAX, BCL2, BCL2L1, MAPK10, BECN1, BAK1, CHMP2A

Caption: A schematic diagram of the JNK signaling pathway promoting tumor growth in ovarian cancer. C-Jun promotes the proliferation of tumors; JNK-mediated p53 pathway can induce apoptosis, but the mutation of p53 in ovarian cancer can prevent the death of tumors; in addition, JNK signaling pathway
